Cytokinetic bridge;End piece;Golgi apparatus;Mid piece;Principal piece;Vesicles
Organism: Homo sapiens
Source: HPA subcellular, additional location

Members (2):
1. NBPF11, NBPF20